SP_RNF186onEPHRINs
Organism: Homo sapiens
Type: Gene Ontology causal activity model
Gene products: EFNB1, EPHB2, MAP1LC3B, RNF186

Steps, upstream to downstream:
1. ephrin receptor binding, enabled by EFNB1 [direct assay: PMID 23711177]
   input: EPHB2 [PMID 23711177]
   occurs in: cell surface [PMID 12970314]
   directly positively regulates (+) step 2 (RNF186 ubiquitin protein ligase activity) [direct assay: PMID 33280498]
2. ubiquitin protein ligase activity, enabled by RNF186 [direct assay: PMID 33280498]
   input: EPHB2 [PMID 33280498]
   directly positively regulates (+) step 3 (EPHB2 protein binding) [direct assay: PMID 33280498]
3. protein binding, enabled by EPHB2 [direct assay: PMID 33280498]
   input: MAP1LC3B [PMID 33280498]